Participants:
- dGDP [dGDP(3−)] (outside): CHEBI:58595; formula C10H12N5O10P2, charge -3; SMILES Nc1nc2c(ncn2[C@H]2C[C@H](O)[C@@H](COP(=O)([O-])OP(=O)([O-])[O-])O2)c(=O)[nH]1
- UTP [UTP(4−)] (inside): CHEBI:46398; formula C9H11N2O15P3, charge -4; SMILES O=c1ccn([C@@H]2O[C@H](COP(=O)([O-])OP(=O)([O-])OP(=O)([O-])[O-])[C@@H](O)[C@H]2O)c(=O)[nH]1
- dGDP [dGDP(3−)] (inside): CHEBI:58595; formula C10H12N5O10P2, charge -3; SMILES Nc1nc2c(ncn2[C@H]2C[C@H](O)[C@@H](COP(=O)([O-])OP(=O)([O-])[O-])O2)c(=O)[nH]1
- UTP [UTP(4−)] (outside): CHEBI:46398; formula C9H11N2O15P3, charge -4; SMILES O=c1ccn([C@@H]2O[C@H](COP(=O)([O-])OP(=O)([O-])OP(=O)([O-])[O-])[C@@H](O)[C@H]2O)c(=O)[nH]1
Reaction SMILES (left to right): N/C1=N/C2=C(N=CN2[C@H]2C[C@H](O)[C@@H](COP(=O)([O-])OP(=O)([O-])[O-])O2)C(=O)N1.O=C1C=CN([C@@H]2O[C@H](COP(=O)([O-])OP(=O)([O-])OP(=O)([O-])[O-])[C@@H](O)[C@H]2O)C(=O)N1>>N/C1=N/C2=C(N=CN2[C@H]2C[C@H](O)[C@@H](COP(=O)([O-])OP(=O)([O-])[O-])O2)C(=O)N1.O=C1C=CN([C@@H]2O[C@H](COP(=O)([O-])OP(=O)([O-])OP(=O)([O-])[O-])[C@@H](O)[C@H]2O)C(=O)N1
Status: approved, transport across a membrane, chemically balanced.

Enzymes curated in Swiss-Prot (3 proteins, 3 organisms):
- Homo sapiens (Human): SLC25A33, Solute carrier family 25 member 33 (Q9BSK2; experimental; PMID:25320081)
- Bos taurus (Bovine): SLC25A33, Solute carrier family 25 member 33 (Q1LZB3; by similarity)
- Mus musculus (Mouse): Slc25a33, Solute carrier family 25 member 33 (Q3TZX3; by similarity)

Literature: PMID:25320081

These participants make up RHEA:73563: dGDP(out) + UTP(in) = dGDP(in) + UTP(out)
